Protoporphyrin-IX biosynthesis in Lachnospira eligens (strain ATCC 27750 / DSM 3376 / VPI C15-48 / C15-B4) (Eubacterium eligens)

Class: Porphyrin-containing compound metabolism

Sub-pathway: coproporphyrinogen-III from 5-aminolevulinate
Step 2 of 4: Porphobilinogen deaminase, gene hemC (EUBELI_00748), UniProt C4Z552, EC 2.5.1.61
  4 porphobilinogen + H2O = hydroxymethylbilane + 4 NH4(+) [RHEA:13185]
  Cofactors: dipyrromethane
  Function: Tetrapolymerization of the monopyrrole PBG into the hydroxymethylbilane pre-uroporphyrinogen in several discrete steps.
  Evidence for the pathway: by sequence model
